Pathway: chlorophyll biosynthesis (light-independent)
Organism: Prochlorococcus marinus subsp. pastoris (strain CCMP1986 / NIES-2087 / MED4)

Class: Porphyrin-containing compound metabolism

Member: Magnesium-protoporphyrin IX monomethyl ester [oxidative] cyclase, gene acsF (PMM0844), UniProt Q7V1M1, EC 1.14.13.81
  Mg-protoporphyrin IX 13-monomethyl ester + 3 NADPH + 3 O2 + 2 H(+) = 3,8-divinyl protochlorophyllide a + 3 NADP(+) + 5 H2O [RHEA:33235]
  Cofactors: Fe cation
  Evidence for the pathway: by sequence model
Member: Light-independent protochlorophyllide reductase subunit B, gene chlB (PMM0544), UniProt Q7V2D6, EC 1.3.7.7
  chlorophyllide a + oxidized 2[4Fe-4S]-[ferredoxin] + 2 ADP + 2 phosphate = protochlorophyllide a + reduced 2[4Fe-4S]-[ferredoxin] + 2 ATP + 2 H2O [RHEA:28202]
  Cofactors: [4Fe-4S] cluster
  Function: Component of the dark-operative protochlorophyllide reductase (DPOR) that uses Mg-ATP and reduced ferredoxin to reduce ring D of protochlorophyllide (Pchlide) to form chlorophyllide a (Chlide). This reaction is light-independent. The NB-protein (ChlN-ChlB) is the catalytic component of the complex.
  Evidence for the pathway: by sequence model
Member: Light-independent protochlorophyllide reductase iron-sulfur ATP-binding protein, gene chlL (PMM0543), UniProt Q7V2D7, EC 1.3.7.7
  chlorophyllide a + oxidized 2[4Fe-4S]-[ferredoxin] + 2 ADP + 2 phosphate = protochlorophyllide a + reduced 2[4Fe-4S]-[ferredoxin] + 2 ATP + 2 H2O [RHEA:28202]
  Cofactors: [4Fe-4S] cluster
  Evidence for the pathway: by sequence model
Member: Light-independent protochlorophyllide reductase subunit N, gene chlN (PMM0545), UniProt Q7V2D5, EC 1.3.7.7
  chlorophyllide a + oxidized 2[4Fe-4S]-[ferredoxin] + 2 ADP + 2 phosphate = protochlorophyllide a + reduced 2[4Fe-4S]-[ferredoxin] + 2 ATP + 2 H2O [RHEA:28202]
  Cofactors: [4Fe-4S] cluster
  Evidence for the pathway: by sequence model
